Transport systems of one family in the Transporter Classification Database (Porters (uniporters, symporters, antiporters)).

Branched chain amino acid efflux pump, AzlCD (extrudes azaleucine)Bacteria, archaea, protozoaAzlC/D of Bacillus subtilis
Substrates: branched-chain amino acid
Proteins: azlD (O07923) - Branched-chain amino acid transport protein AzlD - Bacillus subtilis (strain 168) - 3 TMS - Cell membrane / Multi-pass membrane protein; azlC (O07942) - Branched-chain amino acid transport protein AzlC - Bacillus subtilis (strain 168) - 6 TMS - Cell membrane / Multi-pass membrane protein
PMIDs: 9287000, 9308178, 9384377

Branched chain amino acid efflux pump, BrnEF (extrudes L-methionine, L-isoleucine, leucine and valine) (Trötschel et al., 2005)
Example: BrnEF of Corynebacterium glutamicum BrnE (AAM46685) BrnF (AAM46686) [Bacteria, archaea, protozoa]
Substrates: L-methionine, L-isoleucine, leucine, valine
Proteins: Q8NTP7 - BrnE - Corynebacterium glutamicum (Brevibacterium flavum) - 4 TMS - Apical cell membrane / Multi-pass membrane protein; Q8NTP8 - BrnF - Corynebacterium glutamicum (Brevibacterium flavum) - 6 TMS - Apical cell membrane / Multi-pass membrane protein
PMIDs: 12948626, 12081967

L-Methionine efflux pump (probably exports other neutral, hydrophobic amino acids as well; R. Figge, personal communication)BacteriaYgaZH of E. coli YgaZ (P76630) YgaH (P43667)
Substrates: methionine
Proteins: ygaH (P43667) - Uncharacterized protein YgaH - Escherichia coli (strain K12) - 3 TMS - Cell inner membrane / Multi-pass membrane protein; ygaZ (P76630) - Inner membrane protein YgaZ - Escherichia coli (strain K12) - 5 TMS - Cell inner membrane / Multi-pass membrane protein
PMIDs: 9278503, 16738553, 15919996, 9205837, 7730261

AzlCD homologues of 6 and 3 TMSs, respectively.
Example: AzlCD of Roseobacter sp. SK209-2-6 AzlC (A4EZB2) AzlD (A4EZB3) [Bacteria]
Substrates: branched-chain amino acid
Proteins: A4EZB2 - AzlC family protein - Roseobacter sp. SK209-2-6 - 7 TMS; A4EZB3 - Putative transmembrane protein - Roseobacter sp. SK209-2-6 - 3 TMS

Actinobacteria
Proteins: O50481 - AzlC homologue - Streptomyces coelicolor (strain ATCC BAA-471 / A3(2) / M145) - 4 TMS; O50482 - AzlD homologue - Streptomyces coelicolor (strain ATCC BAA-471 / A3(2) / M145) - 2 TMS

Putative AzlCD amino acid exporter
Example: AzlD (Q1D213) [Proteobacteria, AzlCD of Myxococcus xanthus, AzlC (Q1D212)]
Substrates: branched-chain amino acid
Proteins: Q1D212 - AzlC family protein - Myxococcus xanthus (strain DK 1622) - 5 TMS; MXAN_RS25055 (Q1D213) - Putative AzlD homologue - Myxococcus xanthus (strain DK 1622) - 3 TMS

The entry described above is The Branched Chain Amino Acid Exporter (LIV-E) Family (TC 2.A.78).